Text mining of the figure suggests these Homo sapiens genes: HDAC4, HDAC6, HDAC1, HDAC3, NFKB1, SOD1, SOD2, SOD3, CAT, CRAT, TNF, HDAC9, HDAC2, HDAC8, HDAC5, HDAC7, HDAC10, SIRT1, SIRT2, SIRT3, SIRT4, SIRT5, SIRT6, SIRT7, HDAC11, ADCY1, ADCY2, ADCY3, ADCY4, ADCY5, ADCY6, ADCY7, ADCY8, ADCY9, ADCY10

Caption: Possible mechanisms of MGO‐induced damage in intestinal cells. MGO induces glyco‐oxidative stress associated with increase in intracellular and mitochondria ROS. MGO causes inflammation by regulating the NF‐кB signaling pathway. Moreover, MGO induces DNA damage and modifications of levels of epigenetic enzymes (DNMTs, TET, and HDAC). The detrimental effects of MGO are associated with alterations integrity and functionality of the intestinal barrier
Paper: Effects of Methylglyoxal on Intestinal Cells: Insights on Epigenetic Regulatory Enzymes. Camilla Morresi, et al. IUBMB Life. 2025 Dec 08;77(12). PMC12683318, F9
Pathway figure: Possible mechanisms of MGO‐induced damage in intestinal cells
